# NDUFV3 (NADH:ubiquinone oxidoreductase subunit V3)

Organism: Homo sapiens
Source: PhosphoSitePlus regulatory sites

Modified sites with a known effect (1):
- S105 phosphorylation: QPSSGREsPRH____ | function: activity, induced | process: cell cycle regulation | note: increases mitochondrial respiration for G/2M transition | PMID 24746669

Protein type: Energy Metabolism - oxidative phosphorylation; Mitochondrial; Oxidoreductase
UniProt: P56181
